Curated chemical-gene interactions, Comparative Toxicogenomics Database
Organism: Homo sapiens

The compound binds to protein:
- KCNH2 (PMID 34058295)

Compound: Fleroxacin (MeSH D016576)
